Activation, Apoptosis signaling
Key event 2354, AOP-Wiki

Level of organisation: Cellular
Upstream events: Increased, DNA Damage-Repair; Disrupted, energy metabolism
Downstream events: Disrupted, Spermatogenesis and Sperm quality

Part of:
- DBDPE-induced DNA strand breaks and LDH activity inhibition leading to population growth rate decline via energy metabolism disrupt and apoptosis (AOP 592, as key event)